Organism: Homo sapiens

## Subunits
Disintegrin and metalloproteinase domain-containing protein 8 (ADAM8, UniProt P78325), EC 3.4.24.-. Possible involvement in extravasation of leukocytes.
Integrin alpha-9 (ITGA9, UniProt Q13797). Integrin alpha-9/beta-1 (ITGA9:ITGB1) is a receptor for VCAM1, cytotactin and osteopontin. It recognizes the sequence A-E-I-D-G-I-E-L in cytotactin.
Integrin beta-1 (ITGB1, UniProt P05556)

Enzyme or complex: ITGA9-ITGB1-ADAM8 complex